Organism: Desulfitobacterium hafniense (strain DSM 10664 / DCB-2)

Sub-pathway: S-adenosylmethioninamine from S-adenosyl-L-methionine
Step 1 of 1: S-adenosylmethionine decarboxylase proenzyme, gene speD (Dhaf_1235), UniProt B8G177, EC 4.1.1.50
  S-adenosyl-L-methionine + H(+) = S-adenosyl 3-(methylsulfanyl)propylamine + CO2 [RHEA:15981]
  Cofactors: pyruvate
  Evidence for the pathway: by sequence model

Pathway: S-adenosylmethioninamine biosynthesis (amine and polyamine biosynthesis) in Desulfitobacterium hafniense (strain DSM 10664 / DCB-2).
